Reaction: L-Serine + Tetrahydropteroyl di-L-glutamate <-> H2O + Glycine + 5,10-Methylenetetrahydropteroyl di-L-glutamate (SABIO-RK)

Arabidopsis thaliana: glycine hydroxymethyltransferase (EC 2.1.2.1), SHM3 (Q94JQ3). Source: One-carbon metabolism in plants: characterization of a plastid serine hydroxymethyltransferase (PMID 20518745).
  Tetrahydropteroyl di-L-glutamate + L-Serine => 5,10-Methylenetetrahydropteroyl di-L-glutamate + H2O + Glycine; rate law Uncompetitive substrate inhibition; recombinant; pH 8.5, 30 °C; Ki(Tetrahydropteroyl di-L-glutamate) 9.39e-05 ± 4e-06 M, Km(Tetrahydropteroyl di-L-glutamate) 1.33e-05 ± 7.8e-07 M, kcat/Km(Tetrahydropteroyl di-L-glutamate) 5.7e+05 ± 6e+04 M^-1 s^-1, concentration(Tetrahydropteroyl di-L-glutamate) 3e-07 to 0.00096 M, kcat 7.6 ± 0.7 s^-1, concentration(L-Serine) 0.0025 M